Regulon: bZIP16 regulon
Species: Arabidopsis thaliana
Database: AGRIS AtRegNet
Regulator gene: AT2G35530, basic region/leucine zipper transcription factor 16

Targets (1):
- MYB83 (AT3G08500), myb domain protein 83: direct, Taylor-Teeples et al. 2014, PMID 25533953
